A biochemical reaction

[Equation]
Amino acid + 2 Oxygen + 2 NADPH + 2 H+ <=> Aldoxime + 2 NADP+ + 3 H2O + CO2

[Compounds]
- H2O (C00001, H2O)
- NADPH (C00005, C21H30N7O17P3)
- NADP+ (C00006, C21H29N7O17P3)
- Oxygen (C00007, O2)
- CO2 (C00011, CO2)
- Amino acid (C00045, C2H4NO2R)
- H+ (C00080, H)
- Aliphatic aldoxime (C02658, CH2NOR)

The reaction described above: amino-acid,NADPH:oxygen oxidoreductase (N-hydroxylating, decarboxylating)
KEGG reaction R08684

[Enzymes]
- (EC 1.14.13.-)

[Comment]
- Reaction class
- RC00001  C00005_C00006
- RC02343  C00045_C02658
